Cell-based and multi-omics profiling reveals dynamic metabolic repurposing of mitochondria to drive developmental progression of Trypanosoma brucei
Cell-based and multi-omics profiling reveals dynamic metabolic repurposing of mitochondria to drive developmental progression of Trypanosoma brucei. Eva Doleželová, et al. PLoS Biol. 2020 Jun;18(6):e3000741. PMC7307792, Fig 4

Enzymatic steps are represented by arrows with different thicknesses, depending on the observed abundance change of the respective protein at day 6 upon RBP6 induction. Dashed lines indicate steps that were down-regulated. Alternative dehydrogenase with unresolved orientation is in gray. The metabolic end products are highlighted by black lines. ACH, acetyl-CoA thioesterase; Aco, aconitase; AKB–CoA lyase, 2-amino-3-ketobutyrate Coenzyme A lyase; Ala TR, alanine aminotransferase; AOX, alternative oxidase; ASCT, acetate:succinate CoA-transferase; cI, complex I, NADH:ubiquinone oxidoreductase; cII, succinate dehydrogenase; cIII, complex III, ubiquinol:cytochrome c reductase; cIV, complex IV, cytochrome c oxidase; cV, FoF1-ATP synthase; CS, citrate synthase; DHAP, dihydroxyacetone phosphate; Eno, enolase; FBPase, fructose 1,6-bisphosphatase; FR, fumarate reductase; Fum, fumarase; F1,6 BP, fructose 1,6 bisphosphate; F6P, fructose-6-phosphate; GAPDH, glyceraldehyde-3-phosphate dehydrogenase; Glu DH, glutamate dehydrogenase; Gly-3-P, glycerol-3-phosphate; GPI, glucose-6-phosphate isomerase; G3P DH, glycerol-3-phosphate dehydrogenase; G6P, glucose-6-phosphate; G6P DH, glucose-6-phosphate dehydrogenase; Iso DH, isocitrate dehydrogenase; IsoCit, isocitrate; KDH, α-ketoglutarate dehydrogenase; MD, malate dehydrogenase; ME, malic enzyme; OXPHOS, oxidative phosphorylation; PDH, pyruvate dehydrogenase; PEP, phosphoenolpyruvate; PEPCK, phosphoenolpyruvate carboxykinase; PG, phosphoglycerate; PGK, phosphoglycerate kinase; PGM, phosphoglycerate mutase; PK, pyruvate kinase; PPDK, pyruvate, phosphate dikinase; PPP, pentose phosphate pathway; Pro DH, proline dehydrogenase; pyr-5-carb, pyrroline-2-carboxylate; pyr-5-carb DH, pyrroline-5 carboxylate dehydrogenase; RBP6, RNA binding protein 6; SUBPHOS, substrate phosphorylation; SCoAS, succinyl-Coenzyme A synthetase; SucCoA, succinyl-CoA; TDH, threonine dehydrogenase; TIM, triose-phosphate isomerase.

Text mining of the figure suggests these Homo sapiens genes: PRODH, TDH, GPI
